Left side:
- a tetracycline [a tetracycline zwitterion]: CHEBI:144644; formula C21H17N2O7R5, charge 0; SMILES *c1cc(*)c2c(c1O)C(=O)C1=C(O)[C@]3(O)C(=O)C(C(N)=O)=C([O-])[C@@H]([NH+](C)C)[C@@H]3[C@@H](*)[C@@H]1C2(*)*
- NADPH [NADPH(4−)]: CHEBI:57783; formula C21H26N7O17P3, charge -4; SMILES NC(=O)C1=CN([C@@H]2O[C@H](COP(=O)([O-])OP(=O)([O-])OC[C@H]3O[C@@H](n4cnc5c(N)ncnc54)[C@H](OP(=O)([O-])[O-])[C@@H]3O)[C@@H](O)[C@H]2O)C=CC1
- O2 [dioxygen]: CHEBI:15379; formula O2, charge 0; SMILES O=O
- H(+) [hydron]: CHEBI:15378; formula H, charge 1; SMILES [H+]
Right side:
- a (1S,10aS)-3-(CONH2)-1-(Me2N)-3,3a,4,6-(HO)4-2,5-dioxo-1H,10aH,11H,11aH-cyclopenta[b]anthracene [(1S,10aS)-3-(CONH2)-1-(Me2N)-3,3a,4,6-(HO)4-2,5-dioxo-1H,10aH,11H,11aH-cyclopenta[b]anthracene]: CHEBI:144803; formula C20H17N2O7R5, charge 0; SMILES *c1cc(*)c2c(c1O)C(=O)C1=C(O)C3(O)C([C@@H](*)[C@@H]1C2(*)*)[C@H](N(C)C)C(=O)C3(O)C(N)=O
- CO [carbon monoxide]: CHEBI:17245; formula CO, charge 0; SMILES [C-]#[O+]
- NADP(+) [NADP(3−)]: CHEBI:58349; formula C21H25N7O17P3, charge -3; SMILES NC(=O)c1ccc[n+]([C@@H]2O[C@H](COP(=O)([O-])OP(=O)([O-])OC[C@H]3O[C@@H](n4cnc5c(N)ncnc54)[C@H](OP(=O)([O-])[O-])[C@@H]3O)[C@@H](O)[C@H]2O)c1
- H2O [water]: CHEBI:15377; formula H2O, charge 0; SMILES O
Reaction SMILES (left to right): *C1=CC(*)=C2C(=C1O)C(=O)/C1=C(\O)[C@]3(O)C(=O)C(C(N)=O)=C([O-])[C@@H]([NH+](C)C)[C@]3([H])[C@@H](*)[C@]1([H])C2(*)*.NC(=O)C1=CN([C@@H]2O[C@H](COP(=O)([O-])OP(=O)([O-])OC[C@H]3O[C@@H](N4C=NC5=C4N=CN=C5N)[C@H](OP(=O)([O-])[O-])[C@@H]3O)[C@@H](O)[C@H]2O)C=CC1.O=O.[H+]>>*C1=CC(*)=C2C(=C1O)C(=O)C1=C(O)C3(O)C([C@H](N(C)C)C(=O)C3(O)C(N)=O)[C@@H](*)[C@]1([H])C2(*)*.[C-]#[O+].NC(=O)C1=CC=C[N+]([C@@H]2O[C@H](COP(=O)([O-])OP(=O)([O-])OC[C@H]3O[C@@H](N4C=NC5=C4N=CN=C5N)[C@H](OP(=O)([O-])[O-])[C@@H]3O)[C@@H](O)[C@H]2O)=C1.[H]O[H]
Status: approved, chemically balanced.

Enzymes curated in Swiss-Prot (3 proteins, 2 organisms):
- Legionella longbeachae serogroup 1 (strain NSW150): tet(56), Flavin-dependent monooxygenase (D3HKY4; curator inference; PMID:26097034, PMID:28481346)
- Unknown prokaryotic organism: tet(50), Flavin-dependent monooxygenase (A0A059WYP6; curator inference; PMID:26097034, PMID:28481346); tet(55), Flavin-dependent monooxygenase (A0A0H4TXY1; curator inference; PMID:26097034, PMID:28481346)

Literature: PMID:28481346

These participants make up RHEA:61564: a tetracycline + NADPH + O2 + H(+) = a (1S,10aS)-3-(CONH2)-1-(Me2N)-3,3a,4,6-(HO)4-2,5-dioxo-1H,10aH,11H,11aH-cyclopenta[b]anthracene + CO + NADP(+) + H2O
General form of 1 reaction(s):
- 7-chlorotetracycline + NADPH + O2 + H(+) = (1S,10S,10aS)-3-(CONH2)-9-Cl-1-(Me2N)-3,3a,4,10-(HO)4-10-Me-2,5-dioxo-1H,10aH,11H,11aH-cyclopenta[b]anthracen-6-olate + CO + NADP(+) + H2O (RHEA:61456)
